Curated chemical-gene interactions, Comparative Toxicogenomics Database
Organism: Homo sapiens

The compound results in decreased activity of protein:
- CYP1A1, CYP1B1 (PMID 33814510)

Compound: Oxyphenisatin Acetate (MeSH D010114)
